Organism: Rattus norvegicus
Source: iPTMnet
Note: the organism is that of the substrates

Substrates (phosphorylation sites) (2):
- Myl9 (myosin light chain 9): S20 (UniProt); PMID 8702756
- Stx1a (syntaxin 1A): S188 (UniProt); PMID 12730201

Enzyme: DAPK1
